quinate dehydrogenase
KEGG ortholog K09484
Symbol: QUTB, QA-3
EC: 1.1.1.24

Reactions catalysed:
Quinate + NAD+ <=> 3-Dehydroquinate + NADH + H+ (R01872)

Pathways:
Phenylalanine, tyrosine and tryptophan biosynthesis (map00400)
Metabolic pathways (map01100)

Functional classification:
Enzymes > 1. Oxidoreductases > 1.1  Acting on the CH-OH group of donors > 1.1.1  With NAD+ or NADP+ as acceptor > 1.1.1.24  quinate/shikimate dehydrogenase (NAD+)

Cross-references:
GO: 0030266

References:
Hawkins AR et al. Molecular organisation of the quinic acid utilization (QUT) gene cluster in Aspergillus nidulans. Mol Gen Genet 214:224-31 (1988) PMID:2976880
